MNXR187384: hydrazine dehydrogenase

Reaction: 4 H(+) (MNXM1) + N2 (MNXM51036) + 4 Cytochromes-C-Reduced (MNXM537) = 4 an oxidized c-type cytochrome (MNXM230) + hydrazine (MNXM728383)
Mass and charge balanced.
EC numbers: 1.7.2.8 (hydrazine dehydrogenase)

The same reaction in each source database:
- ModelSEED rxn47318: Hydrazine + 4 Cytochromes-C-Oxidized = 4 H+ + N2 + 4 Cytochromes-C-Reduced
